L-threonine Biosynthesis

ModelSEED biochemistry holds 8 reactions in this class.

Broader classes: L-isoleucine Biosynthesis; Proteinogenic Amino Acid Biosynthesis; Amino Acid Biosynthesis

Pathways whose reactions all fall in this class (4):
- L-aspartate biosynthesis (1 reactions)
- L-aspartate degradation I (1 reactions)
- L-homoserine biosynthesis (5 reactions)
- L-threonine biosynthesis (2 reactions)